Curated chemical-gene interactions, Comparative Toxicogenomics Database
Organism: organism not stated

The compound results in increased acetylation of protein:
- EP300 (PMID 23297412)

The compound results in decreased activity of protein:
- SIRT1 (PMID 21212096)

Interactions in context:
- ginsenoside Rg3 inhibits the reaction [the compound results in decreased activity of SIRT1 protein] (PMID 30144466)
- the compound inhibits the reaction [Resveratrol results in decreased susceptibility to TNF protein] (PMID 22447223)

Compound: 6-chloro-2,3,4,9-tetrahydro-1H-carbazole-1-carboxamide (MeSH C550547)
